Relations of Homo sapiens ZNF454 in Comparative Toxicogenomics Database, through Pathway Commons

ZNF454 is affected by 8-Br-cAMP [PMID 22079614]; Resveratrol [PMID 23557933]; arsenite(3-) [PMID 23974009]; benzo[a]pyrene [PMID 27901495]; diazinon [PMID 22964155]; sunitinib [PMID 31533062].